amastatin
Homo sapiens, Comparative Toxicogenomics Database, MeSH C016977

Effects on cell and tissue processes:
- [sodium arsenite affects amino acid metabolic process] which results in decreased abundance of amastatin, in Hep G2 Cells (PMID 38734222)
